glycolysis-cardiac
Metabolism Regulation Maps. Organism: Homo sapiens.

Reactions and influences:
1. 2xPRKAR2A:2xPRKACA + cAMP => 2xPRKAR2A:cAMP:2xPRKACA
2. 2xPRKAR2A:cAMP:2xPRKACA => PRKACA + 2xPRKAR2A:cAMP
3. 2xPFKFB2 => 2xPFKFB2 {phosphorylated} (catalysed by PRKACA)
4. beta-D-fructose-6P => beta-D-fructose-2,6P2 (catalysed by 2xPFKFB2 {phosphorylated})
5. beta-D-fructose-2,6P2 => beta-D-fructose-6P (catalysed by 2xPFKFB2)
6. beta-D-fructose-6P => beta-D-fructose-1,6P2 (catalysed by PFKM)
7. beta-D-fructose-1,6P2 => beta-D-fructose-6P (catalysed by FBP2)
8. ATP => cAMP + PPi (catalysed by ADCY5 or ADCY6)
9. alpha-D-glucose-6P => beta-D-fructose-6P (catalysed by GPI)

Genes: PRKAR2A, PRKACA, GPI, FBP2, PFKM, ADCY5, PFKFB2, ADCY6

Small molecules and drugs: cAMP, alpha-D-glucose-6P, beta-D-fructose-6P, beta-D-fructose-1,6P2, beta-D-fructose-2,6P2, ATP, PPi